Reaction: water (CHEBI:15377) + cephalosporin C(1-) (CHEBI:57511) => deacetylcephalosporin C(1-) (CHEBI:58366) + hydron (CHEBI:15378) + acetate (CHEBI:30089)

Catalytic residues:
- Ser181 (Ser181 in PDB 1l7a chain A, CATH 3.40.50.1820): covalently attached, electrostatic stabiliser, nucleofuge, nucleophile, proton acceptor, proton donor
- Gln182 (Gln182 in PDB 1l7a chain A, CATH 3.40.50.1820), main-N: electrostatic stabiliser
- Asp269 (Asp269 in PDB 1l7a chain A, CATH 3.40.50.1820): electrostatic stabiliser, increase basicity
- His298 (His298 in PDB 1l7a chain A, CATH 3.40.50.1820): proton acceptor, proton donor
- Tyr91 (Tyr91 in PDB 1l7a chain A, CATH 3.40.50.1820), main-N: electrostatic stabiliser

Mechanism proposal 1 (rating 2 of 3): Serine is activated by the histidine of the Ser-His-Asp catalytic triad. Serine then attacks the substrate in a nucleophilic addition reaction, eliminating the acetate group. Water then cleaves the enzyme-substrate bond to regenerate the active site and produce the final product.
Step 1. His298 acts as a general base activating the Ser181 hydroxyl group for nucleophilic attack on the carbonyl carbon of the ester bond. The third component of this catalytic triad- Asp269 acts to increase the basicity of the histidine. The oxyanion intermediate formed is stabilized by the amide groups of Gln182 and Tyr91.
Step 2. The tetrahedral intermediate collapses and deacetylcephalosporin is eliminated.
Step 3. His298 activates water for nucleophilic attack and another oxyanion intermediate is formed.
Step 4. The tetrahedral intermediate collapses and Ser181 is eliminated.
Chemical components: bimolecular nucleophilic addition, intermediate terminated, overall product formed, native state of enzyme regenerated, unimolecular elimination by the conjugate base, overall reactant used, intermediate formation, proton transfer
References: (PMID:12842474); (PMID:9787641)

The enzyme is cephalosporin-C deacetylase (EC 3.1.1.41), M-CSA entry 866. Reference protein: cah (P94388) of Bacillus subtilis (strain 168).
Cephalosporin-C deacetylase is an esterase that removes acetyl groups from a number of O-acetylated small substrates, such as acetylated xylose, short xylooligosaccharides and cephalosporin C. It is known not to cleave amide bonds. It is used in the pharmaceutical industry for the chemoenzymatic deacetylation of cephalosporins and the synthesis of novel antibiotics. It is an alpha-beta hydrolase, a member of the carbohydrate esterase 7 family.
